ZW10: innate immunity interactions
Curated in InnateDB. Organism: Homo sapiens.

APP physically associates with ZW10 (physical association). protein array, PMID 21832049